Possible Homo sapiens genes, matched automatically to the figure's text: MST1, LATS1, LATS2, AAK1

Caption: Summary of NDR/LATS kinase signalling functioning downstream of Ste20-like kinases and upstream of the Hippo effectors YAP/TAZ. Classically, the core cassette of the mammalian Hippo pathway includes the Ste20-like serine/threonine protein kinases MST1/2 and the AGC serine/threonine protein kinases LATS1/2. Active MST1/2-LATS1/2 signalling through LATS1/2-mediated phosphorylation of YAP/TAZ can inhibit the transcriptional co-activators YAP and TAZ, two major effectors of Hippo signalling. However, the list of kinases functioning as part of the Hippo core cassette has been expanded recently. In addition to MST1/2, members of the Ste20-like MAP4K kinase family can perform the activating phosphorylation of LATS1/2, consequently resulting in YAP/TAZ inhibition through LATS1/2-mediated phosphorylation. Moreover, the AGC serine/threonine NDR1/2 kinases can act as YAP kinases. Noteworthy, as outlined in more detail in the main text, MAP4K4 can also function upstream of NDR1/2, and NDR1/2 as well as LATS1/2 kinases phosphorylate additional substrates besides YAP.
Paper: The Roles of NDR Protein Kinases in Hippo Signalling. Alexander Hergovich. Genes (Basel). 2016 May;7(5):21. PMC4880841, F1
Pathway figure: Summary of NDR/LATS kinase signalling functioning downstream of Ste20-like kinases and upstream of the Hippo effectors YAP/TAZ
